Relations of Homo sapiens LINC01554 in Comparative Toxicogenomics Database, through Pathway Commons
Pathway Commons computed the links between genes from records about chemicals. Many just mean that two genes share a chemical or a treatment in the cited papers.

LINC01554 has its expression controlled by INS [PMID 28628672].
LINC01554 is affected by (+)-catechin [PMID 24763279]; 3-isobutyl-1-methyl-7H-xanthine [PMID 28628672]; 4,4'-sulfonyldiphenol [PMID 28628672]; Copper [PMID 24690739]; Lactic Acid [PMID 30851411]; N,N-diethyl-m-toluamide [PMID 28991164]; S-(1,2-dichlorovinyl)-L-cysteine [PMID 35811015]; aflatoxin B1 [PMID 32234424]; atrazine [PMID 22378314]; benzo[a]pyrene [PMID 22316170, 32234424]; butanal [PMID 26079696]; dexamethasone [PMID 28628672]; disodium selenite [PMID 18175754]; disulfiram [PMID 24690739]; fipronil [PMID 28991164]; hexamethylene diisocyanate [PMID 25445006]; indometacin [PMID 28628672]; nickel atom [PMID 24768652]; paracetamol [PMID 29067470]; silicon dioxide [PMID 25895662]; valproic acid [PMID 29154799].